Organism: Prochlorococcus marinus subsp. pastoris (strain CCMP1986 / NIES-2087 / MED4)

Sub-pathway: (S)-malate from fumarate
Step 1 of 1: Fumarate hydratase class II, gene fumC (PMM1466), UniProt Q7V024, EC 4.2.1.2
  (S)-malate = fumarate + H2O [RHEA:12460]
  Location: Cytoplasm
  Function: Involved in the TCA cycle. Catalyzes the stereospecific interconversion of fumarate to L-malate.
  Evidence for the pathway: by sequence model

Sub-pathway: oxaloacetate from (S)-malate (quinone route)
Step 1 of 1: Probable malate:quinone oxidoreductase, gene mqo (PMM0419), UniProt Q7V2Q2, EC 1.1.5.4
  (S)-malate + a quinone = a quinol + oxaloacetate [RHEA:46012]
  Cofactors: FAD
  Evidence for the pathway: by sequence model

Pathway: tricarboxylic acid cycle (carbohydrate metabolism) in Prochlorococcus marinus subsp. pastoris (strain CCMP1986 / NIES-2087 / MED4).
